Automatic matches of the figure's words to Homo sapiens gene names (unchecked): FOS, JUND, FOSL1, FOSL2, JUNB, FOSB, UBXN11, JUN

Caption: The symbol <?> indicates an unknown factor or signaling cascade that may repress the FLC gene expression, and the symbol <??> indicates the possibility that GsWRKY20 directly regulate the expression of the floral pathway integrators FT and SOC1 and the floral meristem identity genes AP1, AP3, PI, AG and SEP3. The straight dotted lines represent directly or indirectly regulation; the solid straight lines represents directly regulation. Arrows denote the positive effects; and lines terminated with a bar denote inhibitory effect.
Paper: Ectopic Expression of a WRKY Homolog from Glycine soja Alters Flowering Time in Arabidopsis . Xiao Luo, et al. PLoS One. 2013;8(8):e73295. PMC3753250, Figure 8
Pathway figure: Ectopic Expression of a WRKY Homolog from Glycine soja Alters Flowering Time in Arabidopsis
